Possible Homo sapiens genes, matched automatically to the figure's text: PTCH1, PTCH2, SHH

Caption: The backbone of the Hedgehog (Hh) signal transduction pathway. The core of the Hh signaling pathway is conserved between Drosophila and vertebrates. In the absence of ligand, the Hh receptor Patched (PTCH1) keeps the pathway off by inhibiting the activity of the seven transmembrane-domain protein Smoothened (SMO). When SMO is inactive, the GLI/Ci (glioblastoma/Cubitus interruptus) transcription factors are proteolytically processed to make a transcriptional repressor that binds to Hh target genes and blocks their transcription. Binding of Hh to PTCH1 inhibits its activity, relieving the repression of SMO, which promotes conversion of full-length GLI/Ci into a transcriptional activator. In vertebrates, cilia are required for the production of both GLI-repressor and GLI-activator.
Paper: Primary Cilia and Mammalian Hedgehog Signaling. Fiona Bangs, et al. Cold Spring Harb Perspect Biol. 2017 May;9(5):a028175. PMC5411695, F1
Pathway figure: The backbone of the Hedgehog (Hh) signal transduction pathway
